Reaction: H2O + 2,4-Dinitrophenyl-beta-D-glucopyranoside <-> beta-D-Glucose + 2,4-Dinitrophenol (SABIO-RK)

Paenibacillus sp.: glucosylceramidase (EC 3.2.1.45), Q8GAT9. Source: Paenibacillus sp. TS12 glucosylceramidase: kinetic studies of a novel sub-family of family 3 glycosidases and identification of the catalytic residues (PMID 14561218).
  2,4-Dinitrophenyl-beta-D-glucopyranoside + H2O => beta-D-Glucose + 2,4-Dinitrophenol; rate law Michaelis-Menten; recombinant; pH 6.5, 37 °C; Km(2,4-Dinitrophenyl-beta-D-glucopyranoside) 0.00016 ± 2e-05 M, kcat 470 ± 15 s^-1, kcat/Km(2,4-Dinitrophenyl-beta-D-glucopyranoside) 2.9e+06 ± 4e+05 M^-1 s^-1, concentration(2,4-Dinitrophenyl-beta-D-glucopyranoside) 2.24e-05 to 0.00112 M
  H2O + 2,4-Dinitrophenyl-beta-D-glucopyranoside => 2,4-Dinitrophenol + beta-D-Glucose
  2,4-Dinitrophenyl-beta-D-glucopyranoside + H2O => beta-D-Glucose + 2,4-Dinitrophenol
  2,4-Dinitrophenyl-beta-D-glucopyranoside + H2O => beta-D-Glucose + 2,4-Dinitrophenol; inhibited by 2,4-Dinitrophenyl 2-deoxy-2-fluoro-beta-D-glucopyranoside; rate law Inhibition; recombinant; pH 6.5, 25 °C; concentration(2,4-Dinitrophenyl 2-deoxy-2-fluoro-beta-D-glucopyranoside) 0.000176 to 0.005 M, concentration(unknown compound) 0.005 mg/ml, rate const. 0.009833 ± 0.0008333 s^-1, concentration(2,4-Dinitrophenyl-beta-D-glucopyranoside) 0.001 M, Ki(2,4-Dinitrophenyl 2-deoxy-2-fluoro-beta-D-glucopyranoside) 0.0024 ± 0.0007 M